MNXR95024: 4-Hydroxy-L-threonine synthase

Reaction: 4-hydroxy-L-threonine (MNXM1802) + phosphate (MNXM9) = 4-(phosphooxy)-L-threonine (MNXM759) + H2O (WATER)
Mass and charge balanced.
Compounds:
- 4-hydroxy-L-threonine (MNXM1802; chebi:60904), C4H9NO4, charge 0, SMILES [NH3+][C@H](C(=O)[O-])[C@H](O)CO
- phosphate (MNXM9; chebi:43474), HO4P, charge -2, SMILES [H]OP(=O)([O-])[O-]
- 4-(phosphooxy)-L-threonine (MNXM759; chebi:58452), C4H8NO7P, charge -2, SMILES [NH3+][C@H](C(=O)[O-])[C@H](O)COP(=O)([O-])[O-]
- H2O (WATER; mnx:WATER), H2O, charge 0, SMILES [H]O[H]
EC numbers: 4.2.3; 4.2.3.1 (threonine synthase)

The same reaction in each source database:
- BiGG 4HTHRS (4-Hydroxy-L-threonine synthase): 4-Hydroxy-L-threonine + Phosphate = H2O H2O + O-Phospho-4-hydroxy-L-threonine
- BiGG 4HTHRS_1 (4-Hydroxy-L-threonine synthase): 4-Hydroxy-L-threonine + H+ + Phosphate = H2O H2O + O-Phospho-4-hydroxy-L-threonine
- KEGG R05086 (O-phospho-4-hydroxy-L-threonine phospho-lyase (adding water)): O-Phospho-4-hydroxy-L-threonine + H2O <=> 4-Hydroxy-L-threonine + Orthophosphate
- MetaCyc RXN-14125: 4-phosphooxy-L-threonine + H2O => 4-hydroxy-L-threonine + phosphate
- Rhea 30659: 4-(phosphooxy)-L-threonine + H2O = 4-hydroxy-L-threonine + phosphate
- ModelSEED rxn03446 (O-Phospho-4-hydroxy-L-threonine phospho-lyase (adding water); 4-Hydroxy-L-threonine synthase; R05086): H2O + 4-(Phosphonooxy)-threonine = Phosphate + 4-Hydroxy-L-threonine
- ModelSEED rxn45473: H2O + 4-(Phosphonooxy)-L-threonine = Phosphate + 4-Hydroxy-L-threonine
- VMH 4HTHRS: Water + O-Phospho-4-hydroxy-L-threonine => hydrogenphosphate + 4-Hydroxy-L-threonine
